Thimerosal Drug Metabolism (PW132181)

Organism: Homo sapiens
Category: Metabolic

Description
Thimerosal is a drug that is not metabolized by the human body as determined by current research and biotransformer analysis. Thimerosal passes through the liver and is then excreted from the body mainly through the kidney.

Proteins
Solute carrier organic anion transporter family member 1B1 (SLCO1B1, Q9Y6L6)

Compounds and other labels in the diagram
Liver

References
PMID 29126136